Organism: Homo sapiens
Category: Metabolic

Description
Metabolites of Cefonicid are predicted with biotransformer.

Proteins
Cytochrome P450 3A4 (CYP3A4, P08684)

Compounds and other labels in the diagram
Cefonicid; Liver

References
PMID 35536252

Pathway: Cefonicid Predicted Metabolism Pathway new (PW175993)